Fatty acid biosynthesis
Organism: Bos taurus. WikiPathways WP1020.
This pathway was inferred from Homo sapiens pathway WP357 with a 96.0% conversion rate.
Classified as: fatty acid biosynthetic pathway

The production of fatty acids from acetyl-CoA and NADPH through the use of enzymes known as fatty acid synthases is referred to as fatty acid synthesis. This biological process occurs within the cytoplasm of cells. The majority of acetyl-CoA that is transformed into fatty acids originates from carbohydrates through the glycolytic pathway.

Interactions:
- Pyruvate -> Oxaloacetate (promoted by PC)
- Pyruvate -> [TCA Cycle]
- Oxaloacetate -> [TCA Cycle]
- [TCA Cycle] -> Citrate
- Citrate -> Acetyl-CoA (promoted by ACLY)
- Acetyl-CoA -> Acetyl-ACP (promoted by FASN)
- Acetyl-CoA -> Malonyl-CoA (promoted by (ACACA, ACACB (UNG)))
- Acetyl-ACP -> Acetyl-synthase (promoted by FASN)
- Acetyl-synthase -> Acetoacetyl-ACP (promoted by FASN)
- Acetoacetyl-ACP -> beta-hydroxybutyryl (promoted by FASN)
- beta-hydroxybutyryl -> Crotonoyl-ACP (promoted by FASN)
- Crotonoyl-ACP -> Butyryl-ACP + FASN
- Butyryl-ACP -> Palmitoyl-ACP (dashed line)
- Butyryl-ACP -> Malonyl-CoA (dashed line)
- Palmitoyl-ACP -> Palmitate (promoted by FASN)
- Palmitate -> 3-ketoacyl-CoA (promoted by ACAA2)
- 3-ketoacyl-CoA -> 3-L-Hydroxyacyl-CoA (promoted by HADH)
- 3-L-Hydroxyacyl-CoA -> trans-delta2-enoyl-CoA (promoted by (ECHS1, ECHDC2, ECHDC1, ECHDC3, ECH1))
- trans-delta2-enoyl-CoA -> Acyl-CoA (n+2) (promoted by (PECR, MECR, DECR1))
- Acyl-CoA (n+2) -> Long-Chain fatty acid (promoted by SCD)
- Long-Chain fatty acid -> Fatty acyl CoA (promoted by (ACSL5, ACSL4, ACSS2, ACSL3, ACSL1, ACSL6))
- Fatty acyl CoA -> [Triacylglyceride Synthesis pathway] (dashed line)
- Malonyl-CoA -> Malonyl-ACP (promoted by FASN)
- Malonyl-ACP -> Acetoacetyl-ACP (promoted by FASN)

Genes and proteins (22): FASN, ECHS1, ACSL5, PECR, ECHDC2, ACACA, ECHDC1, ACSL4, SCD, ACSS2, ECHDC3, ACLY, ACSL3, HADH, UNG, ACSL1, PC, ACAA2, MECR, DECR1, ACSL6, ECH1

Metabolites: Oxaloacetate, Palmitate, Citrate, Pyruvate, Long-Chain fatty acid, Malonyl-CoA, Acetyl-CoA, Acyl-CoA (n+2)

Linked pathways: TCA Cycle; Triacylglyceride Synthesis pathway
Diagram labels: Mitochondrion; Cytosol; 6 iterations; less than 6 iterations